Ortholog: EARP and GARP complex-interacting protein 1
KEGG ortholog K23289
Symbol: EIPR1, TSSC1

Functional classification
  KEGG Orthology (KO) > Brite Hierarchies > Protein families: genetic information processing > Membrane trafficking
  Membrane trafficking > Protein recycling > Others > Others

Genes in model organisms
  Homo sapiens (human): EIPR1
  Mus musculus (house mouse): Eipr1
  Drosophila melanogaster (fruit fly): CG10646
  Caenorhabditis elegans (nematode): eipr-1
  Arabidopsis thaliana (thale cress): AT1G20540
  Rattus norvegicus (rat): Eipr1
  Danio rerio (zebrafish): eipr1
  Oryza sativa japonica (Japanese rice): 4346273

References
  Hu RJ et al. A 2.5-Mb transcript map of a tumor-suppressing subchromosomal transferable fragment from 11p15.5, and isolation and sequence analysis of three novel genes. Genomics 46:9-17 (1997) PMID:9403053
